Rock2 (MGI:MGI:107926)
GO-CAM causal activity model. Organism: Mus musculus.

Annotated activities:
- Rock2 acts causally upstream of or within actin cytoskeleton organization [PMID 16249236]
- Rock2 acts causally upstream of or within extrinsic apoptotic signaling pathway via death domain receptors (occurs in fibroblast) [PMID 16365167]
- Rock2 acts causally upstream of or within dendrite morphogenesis [PMID 23365224]
- Rock2 acts causally upstream of or within positive regulation of centrosome duplication [PMID 17015463]
- Rock2 acts causally upstream of or within neural tube closure [PMID 17229766]
- Rock2 acts causally upstream of or within protein phosphorylation [PMID 18524939]
- Rock2 acts causally upstream of or within Rho protein signal transduction [PMID 18332105]
- Rock2 has protein binding; input Raf1 [PMID 16365167]
- Rock2 has protein binding; input Npm1 [PMID 17015463]
- Rock2 has protein binding; input Pjvk [PMID 28089576]
- Rock2 has protein kinase activity [PMID 25959411]
Other statements:
- Rock2 (located in centrosome) [PMID 17015463]
- Rock2 (located in spindle pole centrosome) [PMID 17015463]